Reaction: Chondroitin sulfate E (GalNAc4,6diS-GlcA), precursor 3 + UDP-N-acetyl-alpha-D-glucosamine = UDP + Chondroitin sulfate E (GalNAc4,6diS-GlcA), precursor 4
Not balanced or not checked.
Compounds:
- Chondroitin sulfate E (GalNAc4,6diS-GlcA), precursor 3 (MNXM10958; biggM:cs_e_pre3)
- UDP-N-acetyl-alpha-D-glucosamine (MNXM1104529; chebi:57705), C17H25N3O17P2, charge -2, SMILES CC(=O)N[C@H]1[C@@H](OP(=O)([O-])OP(=O)([O-])OC[C@H]2O[C@@H](N3C=CC(=O)NC3=O)[C@H](O)[C@@H]2O)O[C@H](CO)[C@@H](O)[C@@H]1O
- UDP (MNXM1102128; chebi:58223), C9H11N2O12P2, charge -3, SMILES O=C1C=CN([C@@H]2O[C@H](COP(=O)([O-])OP(=O)([O-])[O-])[C@@H](O)[C@H]2O)C(=O)N1
- Chondroitin sulfate E (GalNAc4,6diS-GlcA), precursor 4 (MNXM8415; biggM:cs_e_pre4)

The same reaction in each source database:
- BiGG: H+ + Chondroitin sulfate E (GalNAc4,6diS-GlcA), precursor 4 + UDP C9H11N2O12P2 = Chondroitin sulfate E (GalNAc4,6diS-GlcA), precursor 3 + UDP-N-acetyl-D-glucosamine

Names: Uridine diphosphoacetylgalactosamine-chondroitin acetylgalactosaminyltransferase II, Golgi

Source identifiers: BiGG GALNACT5g
MetaNetX MNXR100000
